# arabinose-5-phosphate isomerase (KDSD, UniProt Q9M1T1)

Organism: Arabidopsis thaliana
EC: 5.3.1.13

## Function
Arabinose-5-phosphate isomerase is an enzyme in the cytosol that catalyzes a reaction in the CMP-3-deoxy-D-manno-octulosonate (CMP-Kdo) pathway whereby D-ribulose 5-phosphate to D-arabinose 5-phosphate.

## Reactions catalysed
D-Ribulose 5-phosphate <=> D-Arabinose 5-phosphate